a (3E,5S,7R,8R)-5,7,8-trihydroxy-3-(2-methoxy-2-oxoethylidene)nonanoyl-[BryA polyketide synthase] (cpd48627) in ModelSEED biochemistry

formula C26H44N3O14PR2S, charge 0; SMILES *[NH2+][C@@H](COP(=O)([O-])OCC(C)(C)[C@@H](O)C(=O)NCCC(=O)NCCSC(=O)C/C(=C/C(=O)OC)C[C@H](O)C[C@@H](O)[C@@H](C)O)C(*)=O

MetaCyc Branched-Nonanoyl-BryA-PKS

Formed in:
- a 3-methylacetyl-(5R,7R,8R)-5,7,8-trihydroxynon-2-enoyl-[BryA polyketide synthase] <=> a (3E,5S,7R,8R)-5,7,8-trihydroxy-3-(2-methoxy-2-oxoethylidene)nonanoyl-[BryA polyketide synthase] (rxn57598)
Consumed in:
- 2 NADPH + 2 S-Adenosyl-L-methionine + 4 H+ + a (3E,5S,7R,8R)-5,7,8-trihydroxy-3-(2-methoxy-2-oxoethylidene)nonanoyl-[BryA polyketide synthase] + a holo [BryB polyketide synthase] + 4 a malonyl-[BryP acyl-carrier protein] <=> H2O + 2 NADP + 4 CO2 + 2 S-Adenosyl-homocysteine + a holo [BryA polyketide synthase] + 4 a holo [BryP acyl-carrier protein] (rxn57880)